monobromobimane
Homo sapiens, Comparative Toxicogenomics Database, MeSH C028381

Interactions in context:
- GSTP1 protein affects the metabolism of monobromobimane (PMID 15355982)
